cytidine-5'-monophosphate phosphohydrolase
KEGG reaction R00511

Equation:
CMP + H2O <=> Cytidine + Orthophosphate

Compounds:
- H2O (C00001, H2O)
- Orthophosphate (C00009, H3PO4)
- CMP (C00055, C9H14N3O8P)
- Cytidine (C00475, C9H13N3O5)

Substrate-product pairs:
- CMP / Cytidine (RC00017)

Pathways:
- Pyrimidine metabolism (map00240)
- Metabolic pathways (map01100)
- Nucleotide metabolism (map01232)

Enzymes:
- 5'-nucleotidase (EC 3.1.3.5)
- 7-methylguanosine nucleotidase (EC 3.1.3.91)
- (EC 3.1.3.-)

Orthologs:
- 5'-nucleotidase (K01081): human NT5C1B-RDH14, NT5C3B, NT5C2, NT5DC4, NT5C, NT5E, NT5C3A, NT5M, NT5C1A, NT5C1B
- 5'-nucleotidase (nagD, K02566): E. coli umpH
- 5'/3'-nucleotidase (surE, K03787): Arabidopsis AT1G72880, AT4G14930; E. coli umpG
- 2',3'-cyclic-nucleotide 2'-phosphodiesterase / 3'-nucleotidase / 5'-nucleotidase (yfkN, K08693)
- pyrimidine 5'-nucleotidase (yjjG, K08723): E. coli yjjG
- 5'-nucleotidase / UDP-sugar diphosphatase (ushA, K11751): E. coli ushA
- 5'-nucleotidase (NT5E, CD73, K19970): human NT5E
- 7-methylguanosine nucleotidase (NT5C3, K24242): human NT5C3B, NT5C3A; Arabidopsis AT2G38680
- pyrimidine 5'-nucleotidase (pynA, K25434)

Cross-references:
- RHEA: 29370
